nicotinamide riboside salvage pathway II

Organism: Saccharomyces cerevisiae S288C
Source: YeastPathways SGD 22.5

Identifier: PWY3O-96
Pathway class: NAD Biosynthesis
Part of: superpathway of NAD biosynthesis
Linked pathways: 1-(β-D ribofuranosyl)nicotinamide -> NAD salvage pathway IV (from nicotinamide riboside); nicotinamide -> NAD salvage pathway V (PNC V cycle)
References: PMID 17482543

Summary:
Nicotinamide adenine dinucleotide (NAD) is an essential cofactor for cellular redox reactions and energy metabolism. NAD also has been shown to be an important substrate in a variety of biological processes, including transcriptional regulation, DNA repair, calcium-dependent signaling pathways, calorie-restriction-mediated life-span extension and age-associated diseases [PMID 12736687, 12648681]. NAD appears to affect these processes by regulating the Sir2p family of NAD-dependent deacetylases (Sirtuins) [PMID 12648681]. 

There are a number of pathways for NAD biosynthesis. In yeast and most other organisms, the two major pathways are de novo synthesis of NAD (the de novo pathway) and regeneration of NAD from its nicotinamide degradation products (the NAD salvage pathway) [PMID 12972620, 12648681]. NAD is synthesized de novo from tryptophan via kynurenine [PMID 12972620]. In this pathway tryptophan is converted to nicotinic acid mononucleotide (NAMN) in 6 enzymatic steps (catalyzed by Bna1-2p, and Bna4-7p) and one non-enzymatic step [PMID 12972620]. At NAMN the de novo pathway converges with the NAD salvage pathway and the last two steps to NAD are shared [PMID 12972620, 12648681]. In the yeast NAD salvage pathway, the vitamin precursors nicotinamide and nicotinic acid are converted to NAMN, the point of convergence with the de novo pathway [PMID 12648681]. The steps from nicotinic acid to NAD were elucidated by Preiss and Handler and are sometimes referred to as the Preiss-Handler pathway [PMID 13416279, 13563526]. Yeast can also import extracellular nicotinic acid into the cell by the permease Tna1p and then convert it into NAD via the Preiss-Handler pathway [PMID 12648681].

There are four additional pathways for synthesizing NAD in yeast: two salvage pathways from the vitamin precursor nicotinamide riboside (NR) and two salvage pathways from nicotinic acid riboside (NaR) [PMID 15137942, 17482543, 17914902]. Three of these salvage pathways converge first with the NAD salvage pathway and then with the de novo pathway, while the fourth, the NR salvage pathway I, is independent of both of these pathways. In the NR salvage pathway I, NR is phosphorylated to nicotinamide mononucleotide by the kinase Nrk1p, and then adenylated to NAD by Nma1p or Nma2p [PMID 15137942]. Bacteria such as Haemophilus influenza that lack the enzymes of the de novo and Preiss-Handler pathway can synthesize NAD from NR and nicotinamide mononucleotide as well [PMID 15137942]. Humans also appear to have this NR salvage pathway [PMID 15137942]. Yeast have a second NR salvage pathway (NR salvage pathway II) that is independent of Nrk1p; in NR salvage pathway II NR is split into a ribosyl product and nicotinamide, which is subsequently converted to NAD via enzymes of the NAD salvage pathway and de novo pathway [PMID 17482543]. The initial steps in the two NaR salvage pathways are similar to those of the NR salvage pathways and are catalyzed by the same enzymes; Nrk1p catalyzes the first step in the NR and NaR salvage pathways I and Urh1p and Pnp1p catalyze the first steps of the NR and NaR salvage pathways II [PMID 17914902].

Reaction steps:
1. 1-(β-D ribofuranosyl)nicotinamide + H2O => D-ribofuranose + nicotinamide + H+ (EC 3.2.2.3; RXN-8441)
   enzyme: nicotinamide ribose nucleosidase, encoded by URH1 (YDR400W); evidence: experimental, PMID 17482543
2. 1-(β-D ribofuranosyl)nicotinamide + phosphate => nicotinamide + α-D-ribose-1-phosphate + H+ (EC 2.4.2; RXN0-7092)

Genes (2): URH1, PNP1
